Relations of Homo sapiens IMPA2 in Comparative Toxicogenomics Database, through Pathway Commons
This database curates links between chemicals and genes. Its gene-to-gene pairs are inferred by rule, often only because both genes are linked to the same chemical, so the cited papers may not show a direct effect.

IMPA2 has its expression controlled by TGFB1 [PMID 30165855].
IMPA2 is affected by (-)-demecolcine [PMID 23649840]; 17beta-estradiol [PMID 30165855]; 2,2',4,4'-Tetrabromodiphenyl ether [PMID 19095052]; 2,3,7,8-tetrachlorodibenzodioxine [PMID 20106945, 21570461, 21632981, 22298810, 26377647, 34747641]; 5-fluorouracil [PMID 16510598]; Arsenic [PMID 32525701]; Arsenic Trioxide [PMID 29633893]; Lactic Acid [PMID 30851411]; N(alpha)-methyl-L-tryptophan [PMID 31054353]; N-methyl-4-phenylpyridinium [PMID 24810058]; Vincristine [PMID 23649840]; aflatoxin B1 [PMID 21641981, 33354967]; all-trans-retinoic acid [PMID 21934132]; avobenzone [PMID 31016361]; azathioprine [PMID 22623647]; benzo[a]pyrene [PMID 19770486, 23735875, 26238291]; bisphenol A [PMID 31601247]; butan-1-ol [PMID 29432896]; butanal [PMID 26079696]; cisplatin [PMID 27392435]; copper(II) sulfate [PMID 19549813]; coumestrol [PMID 19167446]; crocidolite asbestos [PMID 29523930]; cyclosporin A [PMID 20106945, 22147139, 25562108, 27989131]; dioxygen [PMID 26516004].
IMPA2 is affected by disodium selenite [PMID 18175754]; entinostat [PMID 27188386]; ethanol [PMID 29432896]; ethyl methanesulfonate [PMID 23649840]; formaldehyde [PMID 23649840]; fulvestrant [PMID 31601247]; ivermectin [PMID 32959892]; methylmercury chloride [PMID 23179753]; nickel sulfate [PMID 22714537]; phenobarbital [PMID 19159669]; progesterone [PMID 20864642, 21540246, 21795739]; quercetin [PMID 21632981]; silicon dioxide [PMID 25351596]; sunitinib [PMID 31533062]; tert-butyl hydroperoxide [PMID 15336504]; urethane [PMID 28818685]; valproic acid [PMID 19101580, 23179753, 25979313, 27188386, 29154799].